Relations of Homo sapiens TOPBP1 in PhosphoSitePlus, through Pathway Commons

TOPBP1 has its phosphorylation controlled by AKT1 [PMID 17913746, 19477925, 24081328, 33556369]; ATM [PMID 11756551, 17525332, 18077418, 21712546, 21777809, 22424773 and 4 more]; CDK2 [PMID 18669648, 18847512, 20860994, 21712546, 23186163, 23749302 and 2 more].